Emerging concepts for the role of TRP channels in the cardiovascular system
Emerging concepts for the role of TRP channels in the cardiovascular system. Rudi Vennekens. J Physiol. 2011 Apr 1;589(Pt 7):1527-1534. PMC3099012, F1

Roughly TRP channels can be subdivided in two groups: Ca2+ permeable and Ca2+ impermeable cation channels. Both will have an effect on intracellular Ca2+ dynamics, either directly by providing a Ca2+ influx pathway, or indirectly through membrane depolarisation, activation of voltage-gated Ca2+ channels and/or influencing the driving force for Ca2+ entry. TRP channels might be activated directly by agonists, or indirectly through G-protein coupled receptors. TRPC channels are Ca2+ permeable channels activated by G-protein coupled receptors (GPCR), through Gq and phospholipase C. The resulting Ca2+ influx apparently regulates specifically NFAT signalling and development of cardiac hypertrophy, without changing the Ca2+ transient during normal heart cycle. Ca2+ influx either through TRP channels or voltage-gated Ca2+ channel activation after TRP channel mediated depolarization is linked with myosin light chain kinase phosphorylation and smooth muscle contraction during the development of myogenic tone. A mechanically activated GPCR is linked with activation of TRPC6 and possibly TRPM4. Membrane potential regulation by TRPM4 in cardicac Purkinje cells might be important for proper cardiac conduction of the action potential through the heart. Through an unknown mechanism, TRPM4 also plays a role in the exocytosis of adrenaline from chromaffin cells, regulating in this way the sympathetic control of blood pressure. For more details and references, see the text.
